MNXR165573: glycoprotein 6-alpha-L-fucosyltransferase

Reaction: N(4)-{beta-D-GlcNAc-(1->2)-alpha-D-Man-(1->3)-[beta-D-GlcNAc-(1->2)-alpha-D-Man-(1->6)]-beta-D-Man-(1->4)-beta-D-GlcNAc-(1->4)-beta-D-GlcNAc}-L-asparaginyl-[protein] + GDP-beta-L-fucose = an N(4)-{beta-D-GlcNAc-(1->2)-alpha-D-Man-(1->3)-[beta-D-GlcNAc-(1->2)-alpha-D-Man-(1->6)]-beta-D-Man-(1->4)-beta-D-GlcNAc-(1->4)-[alpha-L-Fuc-(1->6)]-beta-D-GlcNAc}-L-asparaginyl-[protein] + GDP
Not balanced or not checked.
Compounds:
- N(4)-{beta-D-GlcNAc-(1->2)-alpha-D-Man-(1->3)-[beta-D-GlcNAc-(1->2)-alpha-D-Man-(1->6)]-beta-D-Man-(1->4)-beta-D-GlcNAc-(1->4)-beta-D-GlcNAc}-L-asparaginyl-[protein] (MNXM1090655; rheaG:13526)
- GDP-beta-L-fucose (MNXM1364176; chebi:57273), C16H23N5O15P2, charge -2, SMILES C[C@@H]1O[C@H](OP(=O)([O-])OP(=O)([O-])OC[C@H]2O[C@@H](N3C=NC4=C3N=C(N)NC4=O)[C@H](O)[C@@H]2O)[C@@H](O)[C@H](O)[C@@H]1O
- an N(4)-{beta-D-GlcNAc-(1->2)-alpha-D-Man-(1->3)-[beta-D-GlcNAc-(1->2)-alpha-D-Man-(1->6)]-beta-D-Man-(1->4)-beta-D-GlcNAc-(1->4)-[alpha-L-Fuc-(1->6)]-beta-D-GlcNAc}-L-asparaginyl-[protein] (MNXM1090658; rheaG:13532)
- GDP (MNXM1103285; chebi:58189), C10H12N5O11P2, charge -3, SMILES NC1=NC2=C(N=CN2[C@@H]2O[C@H](COP(=O)([O-])OP(=O)([O-])[O-])[C@@H](O)[C@H]2O)C(=O)N1
EC numbers: 2.4.1.68 (glycoprotein 6-alpha-L-fucosyltransferase)

The same reaction in each source database:
- Rhea 12985: N(4)-{beta-D-GlcNAc-(1->2)-alpha-D-Man-(1->3)-[beta-D-GlcNAc-(1->2)-alpha-D-Man-(1->6)]-beta-D-Man-(1->4)-beta-D-GlcNAc-(1->4)-beta-D-GlcNAc}-L-asparaginyl-[protein] + GDP-beta-L-fucose = an N(4)-{beta-D-GlcNAc-(1->2)-alpha-D-Man-(1->3)-[beta-D-GlcNAc-(1->2)-alpha-D-Man-(1->6)]-beta-D-Man-(1->4)-beta-D-GlcNAc-(1->4)-[alpha-L-Fuc-(1->6)]-beta-D-GlcNAc}-L-asparaginyl-[protein] + GDP + H(+)
